Metabolic Map of Energy and Cytotoxin Production
Pathway analysis for intracellular Porphyromonas gingivalis using a strain ATCC 33277 specific database. Erik L Hendrickson, et al. BMC Microbiol. 2009;9:185-185. PMC2753363, F2

Metabolic Map of Energy and Cytotoxin Production. Proteins catalyzing each step are shown by their P. gingivalis PGN designation. Red up arrows indicate increased levels upon internalization, green down arrows decreased levels, and yellow squares no statistical change. Acetyl-CoA appears as a substrate and product at multiple points and is shown in purple. Metabolites and metabolic precursors discussed in the text are shown in bold.
